SCAMP1-SCAMP2 complex

Organism: Homo sapiens

Subunits:
Secretory carrier-associated membrane protein 1 (SCAMP1, UniProt O15126). Functions in post-Golgi recycling pathways. Acts as a recycling carrier to the cell surface.
Secretory carrier-associated membrane protein 2 (SCAMP2, UniProt O15127). Functions in post-Golgi recycling pathways. Acts as a recycling carrier to the cell surface.